guanine and guanosine salvage II

Organisms with evidence: Lupinus luteus, Trypanosoma brucei brucei, Trypanosoma vivax
Source: MetaCyc

Identifier: PWY-6599
Pathway class: Guanine and Guanosine Salvage
Expected taxonomic range: Eukaryota; Bacteria
References: PMID 6316234, 10743614, 6396514, 7443300, 3920982

Summary:
Many organisms can synthesize guanosine nucleotides de novo. In that route GMP (GMP) is synthesized via IMP (IMP) and XMP (XMP), which is converted to GMP by the action of GMP synthetase, an enzyme that can use either glutamine or ammonia as substrate (see superpathway of guanosine nucleotides de novo biosynthesis II). Note that the free base guanine or the ribonucleoside guanosine are not produced via the de novo pathway.

Many organisms also use salvage enzymes to obtain purine bases and nucleosides and convert them to the corresponding nucleotides. The pathway described here is used by both prokaryotic and eukaryotic organisms for this purpose. For example, all parasitic protozoa (e.g. Plasmodium, Toxoplasma, Leishmania, Trypanosoma) lack the ability to synthesize purine nucleotides de novoand use this salvage pathway to convert purine bases and nucleosides obtained from their hosts to the corresponding nucleotides [PMID 3920982, 6316234]. After their uptake by specific transporters [PMID 7443300, 10743614] the purine nucleosides are first hydrolyzed to ribose and a base by nucleoside hydrolases. The bases are then converted to the concomitant nucleotides by xanthine-guanine phosphoribosyltransferase, which utilizes 5-phospho-α-D-ribose 1-diphosphate to convert the free base to the mononucleotide GMP. Nucleoside hydrolases from parasites are attractive drug targets against parasitic protozoa since no such activity has been reported thus far in mammalian cells [PMID 6396514].

The pathway has also been described in green plants [Guranowski79].

Other routes from guanosine to GMP are described in guanine and guanosine salvage and guanine and guanosine salvage III.

Reaction steps:
1. guanosine + H2O => D-ribofuranose + guanine (EC 3.2.2.1; RXN0-366)
   enzyme: guanosine deaminase, gene not recorded
   enzyme: guanosine nucleosidase, gene not recorded (protein purine nucleosidase)
   enzyme: guanosine nucleosidase [Trypanosoma vivax], encoded by F311701 (Q9GPQ4)
2. guanine + 5-phospho-α-D-ribose 1-diphosphate => GMP + diphosphate (EC 2.4.2.8; GUANPRIBOSYLTRAN-RXN)
   enzyme: guanine phosphoribosyltransferase [Homo sapiens], encoded by HPRT1 (P00492); cofactors: Mg2+
   enzyme: guanine phosphoribosyltransferase [Arabidopsis thaliana], encoded by HGPT (Q8L8L7)
   enzyme: guanine phosphoribosyltransferase [Escherichia coli], encoded by gpt (b0238); cofactors: Mg2+; inhibited by GMP (competitive), ppGpp (competitive), thioguanine; located in inner membrane (sensu Gram-negative Bacteria), cytosol
   enzyme: guanine phosphoribosyltransferase, gene not recorded
   enzyme: guanine phosphoribosyltransferase [Escherichia coli], encoded by hpt (b0125); cofactors: Mg2+; located in cytosol
   enzyme: guanine phosphoribosyltransferase [Saccharomyces cerevisiae], encoded by HPT1 (YDR399W); cofactors: Mg2+
   enzyme: guanine phosphoribosyltransferase [Trypanosoma brucei], encoded by HGPRT (Q07010)

Genes (7): F311701, HPRT1, HGPT, gpt, hpt, HPT1, HGPRT
